The Phospholamban (Ca2+-channel and Ca2+-ATPase Regulator) (PLB) Family (TC 1.A.50)

Transporter Classification Database family. Class 1: Channels/Pores; subclass 1.A: α-Type Channels.

The Phospholamban (Ca2+-channel and Ca2+-ATPase Regulator) (PLB) Family

Phospholamban (PLB) is the major phosphorylatable transmembrane protein of cardiac sarcoplasmic reticulum. It is 52 amino acyl residues long, and has been sequenced and characterized from mammals, the puffer fish, Tetraodon nigroviridis, and the chicken, Gallus gallus. Residues 1-31 (domains 1A (1-20) and 1B (21-31) are localized to the cytoplasm, while residues 32-52 (domain II) are predicted to span the membrane. It can be phosphorylated by protein kinases on residues 16 and 17. It assembles into a homopentameric complex in the native cardiac sarcoplasmic reticulum (SR) where it inhibits the activity of the P-type Ca2+ ATPase (TC #3.A.3) found in these membranes by decreasing its energetic efficiency. The pentameric (not the monomeric) PLB is necessary for the regulation of the Ca2+ ATPase and for myocardial contractility in vivo. PLB domain IA is the phosphorylation domain, and PLB domain IB interacts with the loop between TMSs 6 and 7 in the SR Ca2+-ATPase (Asahi et al., 2001). Binding to the ATPase causes structural changes in PLB (Hughes and Middleton, 2003). The conformational switch of phospholamban in calcium pump regulation has been examined when considering the interaction surfaces of these two membrane proteins (Zamoon et al. 2005). PLN may undergo allosteric activation upon encountering SERCA. The phospholamban pentamer alters the function of the sarcoplasmic reticulum calcium pump, SERCA (Glaves et al. 2019). There are alternative phospholamban-binding sites on the SERCA calcium transporter (Alford et al. 2020). Conformational changes within the cytosolic portion of phospholamban occur upon release of Ca-ATPase inhibition (Li et al. 2004). Small membrane proteins that are involved in Ca2+ transport and regulate cardiac and skeletal muscle contractility include phospholamban (PLN, 6 kDa), sarcolipin (SLN, 4 kDa), and DWORF (4 kDa) have been examined for their structures both free and in complex with SERCA. Phospholamban has been shown to form cation-selective channels in lipid bilayers, with Ca2+ being transported in preference to K+ (Kovacs et al., 1988). It spontaneously opens and closes, and the transmembrane region, residues 26-52, is sufficient for channel activity. The structure of the phospholamban pentamer reveals a channel-like architecture in membranes (Oxenoid and Chou 2005). The putative regulatory portion of the protein, residues 2-25, do not form a channel. Possibly phospholamban regulates sarcoplasmic reticular Ca2+ flux by acting as a Ca2+ channel. However, channel activity is controversial (Becucci et al., 2009; Maffeo and Aksimentiev 2009). Heparin-derived oligosaccharides (HDOs) interact with the cytoplasmic domain of PLB and consequently stimulate SERCA activity (Hughes et al., 2010). Motion of the transmembrane domain is restricted, but the cytoplasmic domain exhibits at least two distinct conformations (Nesmelov et al. 2007). Serine 16 phosphorylation induces an order-to-disorder transition in monomeric phospholamban (Metcalfe et al. 2005).

Phosphorylation of PLB abolishes its inhibitory effect on SERCA and therefore promotes Ca2+ transport into the SR lumen, enhancing cardiac relaxation. Phosphorylation occurs in response to β-adrenergic agonists. Pentamerization is believed to be mediated via the transmembrane domain of PLB, and phosphorylation may control the monomer-pentamer transition. Thus, PLB is a major regulator of the SR Ca2+ ATPase and of cardiac contractility, and phosphorylation may provide the primary mechanism for the control of these biochemical and physiological activities. Evidence suggests that one face of the PLB transmembrane helix interacts with helix M6 to cause inhibition. At saturating [Ca2+] and in the absence of PLB phosphorylation, binding of a single Ca2+ ion in the transport sites of SERCA rapidly shifts the equilibrium toward a noninhibited SERCA-PLB complex (Fernández-de Gortari and Espinoza-Fonseca 2018). Missense variants in phospholamban and cardiac myosin binding protein have been identified in patients with a family history and clinical diagnosis of dilated cardiomyopathy (Armanious et al. 2024). Pathological mutations in the phospholamban cytoplasmic region affect its topology and dynamics modulating the extent of SERCA inhibition (Weber et al. 2024).

PLB decreases the Ca2+ affinity of SERCA and attenuates contractile strength. cAMP-dependent phosphorylation of PLB reverses Ca2+-ATPase inhibition with powerful contractile effects. Akin et al. 2013 presented the crystal structure of the PLB-SERCA complex at 2.8 Å resolution in the absence of Ca2+. The structure shows PLB bound to a conformation of SERCA in which the Ca2+ binding sites are collapsed and devoid of divalent cations (E2-PLB). Relief of SERCA inhibition by PLB phosphorylation is due to an order-to-disorder transition in the cytoplasmic domain of PLB, which allows this domain to extend above the membrane surface and induce a structural change in the cytoplasmic domain of SERCA (Karim et al. 2006). Two kinds of motions of the helical domains can play functional roles. The population of conformations with relatively open interdomain angles, as well as large fluctuations of this coordinate in the bilayer, allows the N-terminal helix to come into contact with the PLB binding site on the calcium ATPase (Houndonougbo et al. 2005).

In lipid bilayers, PLN adopts a pinwheel topology with a narrow hydrophobic pore, which excludes ion transport. In the T state, the cytoplasmic amphipathic helices (domains Ia) are absorbed into the lipid bilayer with the transmembrane domains arranged in a left-handed coiled-coil configuration, crossing the bilayer with a tilt angle of approximately 11° with respect to the membrane normal (Verardi et al., 2011). The tilt angle difference between the monomer and pentamer is approximately 13°. Thus, both topology and function of PLN are shaped by the interactions with lipids. The cytoplasmic domain of PLB may act as a conformational switch, alternating between an orientation that lies across the membrane surface and an upright orientation that associates with the regulatory site of SERCA (Clayton et al. 2005). Phospholamban inhibits the cardiac calcium pump by interrupting an allosteric activation pathway (Cleary et al. 2024).

Smeazzetto et al. 2017 evaluated the effects of phospholamban and sarcolipin on calcium translocation and ATP hydrolysis by SERCA. For pre-steady-state current measurements, proteoliposomes containing SERCA and phospholamban or sarcolipin were adsorbed to a solid-supported membrane and activated by substrate concentration jumps. Phospholamban altered ATP-dependent calcium translocation by SERCA within the first transport cycle, whereas sarcolipin did not. Using pre-steady-state charge (calcium) translocation and steady-state ATPase activity under various calcium and/or ATP concentrations, promoting particular conformational states of SERCA, phospholamban could establish an inhibitory interaction with multiple SERCA conformational states with distinct effects on SERCA's kinetic properties. Once a particular mode of association is engaged, it persists throughout the SERCA transport cycle for multiple turnover events. Thus, they system exhibits conformational memory in the interaction between SERCA and phospholamban (Smeazzetto et al. 2017).

Sarcolipin is a 31 aa protein expressed in cardiac and skeletal muscle. It has hydrophilic N- and C-termini flanking a hydrophobic putative TMS. It negatively regulates the sarcoplasmic reticulum (SR) Ca2+ ATPase (SERCA) which transports Ca2+ into the SR, the contraction-relaxation cycle of the heart (Babu et al., 2006). The rate of and amount of Ca2+ transported into the SR determines both the rate of muscle relaxation and the Ca2+ load available for the next cycle of contraction. Sarcolipin inhibits SERCA as does phospholamban (TC #1.A.50) which also functions as a Ca2+ channel (Babu et al., 2006). Sarcolipin reduces Ca2+ transport by the skeletal muscle sarcoplasmic reticulum Ca2+-ATPase and results in heat generation (Mall et al., 2006). Possibly the interaction of sarcolipin with the Ca2+-ATPase is important for thermogenesis. Conserved tyrosyl residues in sarcolipin are directly involved in the inhibition of SERCA (Hughes et al., 2007).

Sarcolipin is 73% identical, 86% similar to the C-terminus of a protein from Danio revio of 1066 aas termed protocadherin-1-like protein (XM_690233). This protein is 63% identical and 75% similar to human protocadherin-1 (Q08174; 1026 aas), but not in the C-terminal region where the former protein is similar to sarcolipin. Structural similarities between sarcolipin and phospholamban suggest that they are homologous. In fact, the transmembrane regions of these two proteins exhibit 40% identity and 95% similarity.

Sarcolipin (SLN) forms channels selective toward chloride and phosphate ions when incorporated in a bilayer lipid membrane. ATP increases conductivity, and the dependence of the conductivity on the ATP concentration satisfies the Michaelis-Menten equation, with an association constant of 0.1 μM. Phenylphosphonium ion and adenosine monophosphate exert inhibitory effects on membrane permeabilization to phosphate by ATP if they are added before ATP, but not if they are added after it (Becucci et al., 2009). Thus, SLN acts as an ATP-induced phosphate carrier. Sarcolipin (SLN) in mice uncouples the calcium ATPase pump of the sarcoplasmic reticulum, resulting in heat production. Mice up-regulate expression of SLN in response to cold challenge. This thermoregulatory mechanism is characterized as non-shivering muscle-based thermogenesis (NST). A high ratio of sln transcripts to the CaATPase (serca1) transcripts suggests that the fish, the smalleye opah (Lampris incognitus) may utilize a futile calcium cycling NST mechanism in the dark red pectoral fin muscle to generate heat (Franck et al. 2019).

Another inhibitor of SERCA is a structurally similar 1 TMS peptide, myoregulin (Anderson et al. 2015). At present, it has not been shown to be homologous to Phospholamban and Sarcolipin. However it inhibits SERCA in the same way, and their effects are counteracted by another small peptide, called DWORF (Dwarf ORF). These two peptides are encoded by ORFs withing large RNA molecules not previously thought to encode proteins (Nelson et al. 2016).

Micropeptide regulators of SERCA form oligomers that may exhibit pore formation, but they bind to the pump as monomers (Singh et al. 2019). The same structural determinants that support oligomerization are also important for binding to SERCA. However, the unique oligomerization/SERCA-binding profile of DWORF is in harmony with its distinct role as a PLB-competing SERCA activator, in contrast to the inhibitory functions of the other SERCA-binding micropeptides (Singh et al. 2019).

As noted above, the activity of SERCA is regulated by phospholamban (PLN) and sarcolipin (SLN). SLN physically interacts with SERCA and differentially regulates contractility in skeletal and atrial muscle and is implicated in skeletal muscle thermogenesis. Wild-type SLN and a pair of mutants, Asn(4)-Ala and Thr(5)-Ala, yielded gain-of-function behavior comparable to what has been found for PLN (Glaves et al. 2020). Two-dimensional crystals of SERCA in the presence of wild-type SLN were examined by electron cryomicroscopy, revealing antiparallel dimer ribbons of SERCA, known as an assembly of calcium-free SERCA molecules induced by the addition of decavanadate. A projection map of the SERCA-SLN complex was determined to a resolution of 8.5 Å allowing the direct visualization of an SLN pentamer which interacted with TMS M3 of SERCA, although the interaction appeared to be indirect and mediated by an additional density consistent with an SLN monomer. This SERCA-SLN complex correlated with the ability of SLN to decrease the maximal activity of SERCA, which is distinct from the ability of PLN to increase the maximal activity of SLN (Glaves et al. 2020).

Phospholamban (PLN) directly controls the cardiac Ca2+-transport response to β-adrenergic stimulation, thus modulating cardiac output during the fight-or-flight response (Weber et al. 2021). In the sarcoplasmic reticulum (SR) membrane, PLN binds to SERCA, keeping this enzyme's function within a narrow physiological window. PLN phosphorylation by cAMP-dependent protein kinase A or an increase in Ca2+ concentration reverses the inhibitory effects. Phosphorylation of PLN's cytoplasmic regulatory domain disrupts several inhibitory contacts at the transmembrane binding interface of the SERCA-PLN complex that are propagated to the enzyme's active site, augmenting Ca2+ transport (Weber et al. 2021). Several studies suggested that PLB (PLN) can form a cationic selective channel, while others suggest that it can only store ions. Cao et al. 2022 reported the distribution of different membrane lipids and their effects on the structural dynamics and conductance properties of PLN pentamers of different systems. Cholesterol is highly enriched around the protein and stabilizes the structure of the PLN pentamer while the absence of cholesterol increases the flexibility of the protein backbone. The conductance properties of monovalent ions and water suggest that they cannot spontaneously permeate through the PLN pentamer channel pore, but the energy barrier is much lower in the absence of cholesterol, underlining the need to fully consider multiple lipid species when investigating small transmembrane protein oligomer ion-channel structure and conductance (Cao et al. 2022).

The sarco-endoplasmic reticulum calcium ATPase (SERCA) is responsible for maintaining calcium homeostasis in all eukaryotic cells by actively transporting calcium from the cytosol into the sarco-endoplasmic reticulum (SR/ER) lumen. Calcium is an important signaling ion, and the activity of SERCA is critical for a variety of cellular processes such as muscle contraction, neuronal activity, and energy metabolism. SERCA is regulated by several small transmembrane peptide subunits that are collectively known as the 'regulins'. Phospholamban (PLN) and sarcolipin (SLN) are the original and most extensively studied members of the regulin family. PLN and SLN inhibit the calcium transport properties of SERCA, and they are required for the proper functioning of cardiac and skeletal muscles, respectively. Myoregulin (MLN), dwarf open reading frame (DWORF), endoregulin (ELN), and another-regulin (ALN) are relatively newly discovered tissue-specific regulators of SERCA. Rathod et al. 2021 compared the functional properties of the regulin family of SERCA transmembrane peptide subunits and considered their regulatory mechanisms in the context of the physiological and pathophysiological roles of these peptides. They presented new functional data for human MLN, ELN, and ALN, demonstrating that they are inhibitors of SERCA with distinct functional consequences. Molecular modeling and molecular dynamics simulations of SERCA in complex with the transmembrane domains of MLN and ALN provide insight into how differential binding to the so-called inhibitory groove of SERCA-formed by TMSs M2, M6, and M9-can result in distinct functional outcomes (Rathod et al. 2021).